Organisms with evidence: not recorded in this copy
Source: MetaCyc
The source copy stores no step order; order and directions below are inferred from shared metabolites.

Reactions in order:
1. ATP + an [AlmF glycyl-carrier protein] + glycine => a glycyl-[AlmF glycyl-carrier protein] + AMP + diphosphate (EC 6.2.1.-)
   enzyme: glycine--[glycyl-carrier protein] ligase, gene not recorded
   follows step 3, 2
2. a glycyl-[AlmF glycyl-carrier protein] + phospho-alpha-Kdo-lipid A (Vibrio cholerae serogroup O1 El Tor) => glycine-modified Kdo-lipid A (Vibrio cholerae serogroup O1 El Tor) + an [AlmF glycyl-carrier protein]
   enzyme: glycyl-glycyl-carrier protein]--lipid A glycyltransferase, gene not recorded
3. a glycyl-[AlmF glycyl-carrier protein] + glycine-modified Kdo-lipid A (Vibrio cholerae serogroup O1 El Tor) => diglycine-modified Kdo-lipid A (Vibrio cholerae serogroup O1 El Tor) + an [AlmF glycyl-carrier protein] + H+
   enzyme: glycyl-glycyl-carrier protein]--lipid A glycyltransferase, gene not recorded
   follows step 1

This is the pathway lipid A modification (glycine addition, Vibrio cholerae)

Identifier: PWY2G6Z-4
Pathway class: Kdo-lipid A biosynthesis
Expected taxonomic range: Vibrio
